Particulate Matter
Gallus gallus, Comparative Toxicogenomics Database, MeSH D052638

Interactions in context:
- OVAL protein results in increased susceptibility to [Coal results in increased abundance of Particulate Matter] (PMID 30713661)

Effects on cell and tissue processes:
- [[Air Pollutants results in increased abundance of Particulate Matter] which co-treated with OVAL protein] results in increased eosinophil migration, in Nasal Mucosa (PMID 29679058)
